Regulon: deaD regulon
Species: Pseudomonas aeruginosa PAO1
Database: Abasy Atlas
Regulator gene: PA2840, ATP-dependent RNA helicase

Activated targets (1):
- exsA (PA1713), transcriptional regulator ExsA: strong evidence
